Organism: Homo sapiens
Source: CancerGeneCensus, tumour types somatic

Members (2):
- CAMTA1, WWTR1

Category: epithelioid haemangioendothelioma